- Lawsonia intracellularis (strain PHE/MN1-00): murG (Q1MPB9; by sequence model)
- Legionella pneumophila (strain Corby): murG (A5IGA6; by sequence model)
- Legionella pneumophila (strain Lens): murG (Q5WY98; by sequence model)
- Legionella pneumophila (strain Paris): murG (Q5X6U5; by sequence model)
- Legionella pneumophila subsp. pneumophila (strain Philadelphia 1 / ATCC 33152 / DSM 7513): murG (Q5ZXC4; by sequence model)
- Leifsonia xyli subsp. xyli (strain CTCB07): murG (Q6AE64; by sequence model)
- Leptospira borgpetersenii serovar Hardjo-bovis (strain JB197): murG (Q04V94; by sequence model)
- Leptospira borgpetersenii serovar Hardjo-bovis (strain L550): murG (Q04Y82; by sequence model)
- Leptospira interrogans serogroup Icterohaemorrhagiae serovar Lai (strain 56601): murG (Q8F4J1; by sequence model)
- Leptospira interrogans serogroup Icterohaemorrhagiae serovar copenhageni (strain Fiocruz L1-130): murG (Q72R84; by sequence model)
- Listeria innocua serovar 6a (strain ATCC BAA-680 / CLIP 11262): murG (Q929Y2; by sequence model)
- Listeria monocytogenes serotype 4a (strain HCC23): murG (B8DBP8; by sequence model)
- Listeria monocytogenes serotype 4b (strain CLIP80459): murG (C1KWY8; by sequence model)
- Listeria monocytogenes serotype 4b (strain F2365): murG (Q71XX8; by sequence model)
- Listeria monocytogenes serovar 1/2a (strain ATCC BAA-679 / EGD-e): murG (Q8Y5M2; by sequence model)
- Listeria welshimeri serovar 6b (strain ATCC 35897 / DSM 20650 / CCUG 15529 / CIP 8149 / NCTC 11857 / SLCC 5334 / V8): murG (A0AKD5; by sequence model)
- Magnetococcus marinus (strain ATCC BAA-1437 / JCM 17883 / MC-1): murG (A0L5N1; by sequence model)
- Mannheimia succiniciproducens (strain KCTC 0769BP / MBEL55E): murG (Q65RY6; by sequence model)
- Maricaulis maris (strain MCS10) (Caulobacter maris): murG (Q0AMW7; by sequence model)
- Maridesulfovibrio salexigens (strain ATCC 14822 / DSM 2638 / NCIMB 8403 / VKM B-1763) (Desulfovibrio salexigens): murG (C6BYG6; by sequence model)
- Marinobacter nauticus (strain ATCC 700491 / DSM 11845 / VT8) (Marinobacter aquaeolei): murG (A1U3F8; by sequence model)
- Mesorhizobium japonicum (strain LMG 29417 / CECT 9101 / MAFF 303099) (Mesorhizobium loti (strain MAFF 303099)): murG (Q98KB3; by sequence model)
- Methylibium petroleiphilum (strain ATCC BAA-1232 / LMG 22953 / PM1): murG (A2SCY5; by sequence model)
- Methylobacillus flagellatus (strain ATCC 51484 / DSM 6875 / VKM B-1610 / KT): murG (Q1GZ01; by sequence model)
- Methylobacterium nodulans (strain LMG 21967 / CNCM I-2342 / ORS 2060): murG (B8IN64; by sequence model)
- Methylobacterium radiotolerans (strain ATCC 27329 / DSM 1819 / JCM 2831 / NBRC 15690 / NCIMB 10815 / 0-1): murG (B1LXZ4; by sequence model)
- Methylobacterium sp. (strain 4-46): murG (B0UFC7; by sequence model)
- Methylococcus capsulatus (strain ATCC 33009 / NCIMB 11132 / Bath): murG (Q604V7; by sequence model)
- Methylorubrum extorquens (strain CM4 / NCIMB 13688) (Methylobacterium extorquens): murG (B7KSC1; by sequence model)
- Methylorubrum extorquens (strain PA1) (Methylobacterium extorquens): murG (A9VWV3; by sequence model)
- Methylorubrum populi (strain ATCC BAA-705 / NCIMB 13946 / BJ001) (Methylobacterium populi): murG (B1ZGP4; by sequence model)
- Microcystis aeruginosa (strain NIES-843 / IAM M-2473): murG (B0JFZ1; by sequence model)
- Moorella thermoacetica (strain ATCC 39073 / JCM 9320): murG (Q2RK79; by sequence model)
- Mycobacterium avium (strain 104): murG (A0QF52; by sequence model)
- Mycobacterium bovis (strain ATCC BAA-935 / AF2122/97): murG (Q7VEP8; by sequence model)
- Mycobacterium bovis (strain BCG / Pasteur 1173P2): murG (A1KKJ6; by sequence model)
- Mycobacterium bovis (strain BCG / Tokyo 172 / ATCC 35737 / TMC 1019): murG (C1AQ69; by sequence model)
- Mycobacterium leprae (strain Br4923): murG (B8ZQQ0; by sequence model)
- Mycobacterium leprae (strain TN): murG (O69552; by sequence model)
- Mycobacterium marinum (strain ATCC BAA-535 / M): murG (B2HGR6; by sequence model)
- Mycobacterium sp. (strain JLS): murG (A3Q1L8; by sequence model)
- Mycobacterium sp. (strain KMS): murG (A1UI54; by sequence model)
- Mycobacterium sp. (strain MCS): murG (Q1B6X1; by sequence model)
- Mycobacterium tuberculosis (strain ATCC 25177 / H37Ra): murG (A5U4I0; by sequence model)
- Mycobacterium tuberculosis (strain ATCC 25618 / H37Rv): murG (P9WJK9; by sequence model)
- Mycobacterium tuberculosis (strain CDC 1551 / Oshkosh): murG (P9WJK8; by sequence model)
- Mycobacterium ulcerans (strain Agy99): murG (A0PTI7; by sequence model)
- Mycolicibacterium paratuberculosis (strain ATCC BAA-968 / K-10) (Mycobacterium paratuberculosis): murG (Q73YQ8; by sequence model)
- Mycolicibacterium smegmatis (strain ATCC 700084 / mc(2)155) (Mycobacterium smegmatis): murG (A0R016; by sequence model)
- Mycolicibacterium vanbaalenii (strain DSM 7251 / JCM 13017 / BCRC 16820 / KCTC 9966 / NRRL B-24157 / PYR-1) (Mycobacterium vanbaalenii): murG (A1TAW8; by sequence model)
- Myxococcus xanthus (strain DK1622): murG (Q1D0T0; by sequence model)
- Natranaerobius thermophilus (strain ATCC BAA-1301 / DSM 18059 / JW/NM-WN-LF): murG (B2A2H2; by sequence model)
- Neisseria gonorrhoeae (strain ATCC 700825 / FA 1090): murG (Q5F6L8; by sequence model)
- Neisseria gonorrhoeae (strain NCCP11945): murG (B4RQC5; by sequence model)
- Neisseria meningitidis serogroup A / serotype 4A (strain DSM 15465 / Z2491): murG (Q9JSZ7; by sequence model)
- Neisseria meningitidis serogroup B (strain ATCC BAA-335 / MC58): murG (Q9K0Y2; by sequence model)
- Neisseria meningitidis serogroup C (strain 053442): murG (A9M2H3; by sequence model)
- Neisseria meningitidis serogroup C / serotype 2a (strain ATCC 700532 / DSM 15464 / FAM18): murG (A1KVL3; by sequence model)
- Nitratidesulfovibrio vulgaris (strain ATCC 29579 / DSM 644 / CCUG 34227 / NCIMB 8303 / VKM B-1760 / Hildenborough) (Desulfovibrio vulgaris): murG (Q728U8; by sequence model)
- Nitratidesulfovibrio vulgaris (strain DP4) (Desulfovibrio vulgaris): murG (A1VBE8; by sequence model)
- Nitratidesulfovibrio vulgaris (strain DSM 19637 / Miyazaki F) (Desulfovibrio vulgaris): murG (B8DP79; by sequence model)
- Nitratiruptor sp. (strain SB155-2): murG (A6Q579; by sequence model)
- Nitrobacter hamburgensis (strain DSM 10229 / NCIMB 13809 / X14): murG (Q1QNU3; by sequence model)
- Nitrobacter winogradskyi (strain ATCC 25391 / DSM 10237 / CIP 104748 / NCIMB 11846 / Nb-255): murG (Q3STS8; by sequence model)
- Nitrosococcus oceani (strain ATCC 19707 / BCRC 17464 / JCM 30415 / NCIMB 11848 / C-107): murG (Q3J789; by sequence model)
- Nitrosomonas europaea (strain ATCC 19718 / CIP 103999 / KCTC 2705 / NBRC 14298): murG (Q82VS3; by sequence model)
- Nitrosomonas eutropha (strain DSM 101675 / C91 / Nm57): murG (Q0AJE1; by sequence model)
- Nitrosospira multiformis (strain ATCC 25196 / NCIMB 11849 / C 71): murG (Q2Y638; by sequence model)
- Nocardia farcinica (strain IFM 10152): murG (Q5YYX9; by sequence model)
- Nocardioides sp. (strain ATCC BAA-499 / JS614): murG (A1SL80; by sequence model)
- Nostoc punctiforme (strain ATCC 29133 / PCC 73102): murG (B2J8J9; by sequence model)
- Nostoc sp. (strain PCC 7120 / SAG 25.82 / UTEX 2576): murG (Q8YZI3; by sequence model)
- Novosphingobium aromaticivorans (strain ATCC 700278 / DSM 12444 / CCUG 56034 / CIP 105152 / NBRC 16084 / F199): murG (Q2G995; by sequence model)
- Oceanobacillus iheyensis (strain DSM 14371 / CIP 107618 / JCM 11309 / KCTC 3954 / HTE831): murG (Q8CUL4; by sequence model)
- Oleidesulfovibrio alaskensis (strain ATCC BAA-1058 / DSM 17464 / G20) (Desulfovibrio alaskensis): murG (Q313Q3; by sequence model)
- Opitutus terrae (strain DSM 11246 / JCM 15787 / PB90-1): murG (B1ZU31; by sequence model)
- Orientia tsutsugamushi (strain Boryong) (Rickettsia tsutsugamushi): murG (A5CEL6; by sequence model)
- Orientia tsutsugamushi (strain Ikeda) (Rickettsia tsutsugamushi): murG (B3CRE9; by sequence model)
- Paenarthrobacter aurescens (strain TC1): murG (A1R5F8; by sequence model)
- Parabacteroides distasonis (strain ATCC 8503 / DSM 20701 / CIP 104284 / JCM 5825 / NCTC 11152): murG (A6LEU3; by sequence model)
- Paraburkholderia phymatum (strain DSM 17167 / CIP 108236 / LMG 21445 / STM815) (Burkholderia phymatum): murG (B2JHG0; by sequence model)
- Paraburkholderia phytofirmans (strain DSM 17436 / LMG 22146 / PsJN) (Burkholderia phytofirmans): murG (B2SYX6; by sequence model)
- Paraburkholderia xenovorans (strain LB400): murG (Q13TZ2; by sequence model)
- Paracidovorax citrulli (strain AAC00-1) (Acidovorax citrulli): murG (A1TKD1; by sequence model)
- Paracoccus denitrificans (strain Pd 1222): murG (A1BAL5; by sequence model)
- Paramagnetospirillum magneticum (strain ATCC 700264 / AMB-1) (Magnetospirillum magneticum): murG (Q2W0H3; by sequence model)
- Parasynechococcus marenigrum (strain WH8102): murG (Q7U3U6; by sequence model)
- Pasteurella multocida (strain Pm70): murG (P57817; by sequence model)
- Pectobacterium atrosepticum (strain SCRI 1043 / ATCC BAA-672) (Erwinia carotovora subsp. atroseptica): murG (Q6D0I3; by sequence model)
- Pectobacterium carotovorum subsp. carotovorum (strain PC1): murG (C6DEU3; by sequence model)
- Pelagibacter ubique (strain HTCC1062): murG (Q4FPK5; by sequence model)
- Pelobacter propionicus (strain DSM 2379 / NBRC 103807 / OttBd1): murG (A1AU61; by sequence model)
- Pelodictyon phaeoclathratiforme (strain DSM 5477 / BU-1): murG (B4SH49; by sequence model)
- Pelotomaculum thermopropionicum (strain DSM 13744 / JCM 10971 / SI): murG (A5D145; by sequence model)
- Phenylobacterium zucineum (strain HLK1): murG (B4RFS0; by sequence model)
- Phocaeicola vulgatus (strain ATCC 8482 / DSM 1447 / JCM 5826 / CCUG 4940 / NBRC 14291 / NCTC 11154) (Bacteroides vulgatus): murG (A6L071; by sequence model)
- Photobacterium profundum (strain SS9): murG (Q6LMF6; by sequence model)
- Photorhabdus laumondii subsp. laumondii (strain DSM 15139 / CIP 105565 / TT01) (Photorhabdus luminescens subsp. laumondii): murG (Q7N147; by sequence model)
- Polaromonas naphthalenivorans (strain CJ2): murG (A1VST6; by sequence model)
- Polaromonas sp. (strain JS666 / ATCC BAA-500): murG (Q12EL5; by sequence model)
- Polynucleobacter asymbioticus (strain DSM 18221 / CIP 109841 / QLW-P1DMWA-1) (Polynucleobacter necessarius subsp. asymbioticus): murG (A4SV74; by sequence model)
- Porphyromonas gingivalis (strain ATCC 33277 / DSM 20709 / CIP 103683 / JCM 12257 / NCTC 11834 / 2561): murG (B2RIF1; by sequence model)
- Porphyromonas gingivalis (strain ATCC BAA-308 / W83): murG (Q7MAW5; by sequence model)
- Prochlorococcus marinus (strain AS9601): murG (A2BNZ2; by sequence model)
- Prochlorococcus marinus (strain MIT 9211): murG (A9BDG0; by sequence model)
- Prochlorococcus marinus (strain MIT 9215): murG (A8G2K3; by sequence model)
- Prochlorococcus marinus (strain MIT 9301): murG (A3PAR5; by sequence model)
- Prochlorococcus marinus (strain MIT 9303): murG (A2CDG1; by sequence model)
- Prochlorococcus marinus (strain MIT 9312): murG (Q31CY4; by sequence model)
- Prochlorococcus marinus (strain MIT 9313): murG (Q7V466; by sequence model)
- Prochlorococcus marinus (strain MIT 9515): murG (A2BUH4; by sequence model)
- Prochlorococcus marinus (strain NATL1A): murG (A2C027; by sequence model)
- Prochlorococcus marinus (strain NATL2A): murG (Q46HH6; by sequence model)
- Prochlorococcus marinus (strain SARG / CCMP1375 / SS120): murG (Q7VDZ2; by sequence model)
- Prochlorococcus marinus subsp. pastoris (strain CCMP1986 / NIES-2087 / MED4): murG (Q7V388; by sequence model)
- Prosthecochloris aestuarii (strain DSM 271 / SK 413): murG (B4S6Q9; by sequence model)
- Proteus mirabilis (strain HI4320): murG (B4F111; by sequence model)
- Protochlamydia amoebophila (strain UWE25): murG (Q6MBS7; by sequence model)
- Pseudoalteromonas atlantica (strain T6c / ATCC BAA-1087): murG (Q15Q17; by sequence model)
- Pseudoalteromonas translucida (strain TAC 125): murG (Q3IFY0; by sequence model)
- Pseudomonas aeruginosa (strain ATCC 15692 / DSM 22644 / CIP 104116 / JCM 14847 / LMG 12228 / 1C / PRS 101 / PAO1): murG (Q9HW01; curator inference; PMID:22973843)
- Pseudomonas aeruginosa (strain LESB58): murG (B7UZJ0; by sequence model)
- Pseudomonas aeruginosa (strain UCBPP-PA14): murG (Q02H28; by sequence model)
- Pseudomonas entomophila (strain DSM 28517 / CCUG 61470 / CECT 7985 / L48): murG (Q1I5B8; by sequence model)
- Pseudomonas fluorescens (strain ATCC BAA-477 / NRRL B-23932 / Pf-5): murG (Q4K6J3; by sequence model)
- Pseudomonas fluorescens (strain Pf0-1): murG (Q3K744; by sequence model)
- Pseudomonas fluorescens (strain SBW25): murG (C3KCT0; by sequence model)
- Pseudomonas paraeruginosa (strain DSM 24068 / PA7) (Pseudomonas aeruginosa (strain PA7)): murG (A6VB85; by sequence model)
- Pseudomonas putida (strain ATCC 47054 / DSM 6125 / CFBP 8728 / NCIMB 11950 / KT2440): murG (Q88N76; by sequence model)
- Pseudomonas putida (strain ATCC 700007 / DSM 6899 / JCM 31910 / BCRC 17059 / LMG 24140 / F1): murG (A5W8Q0; by sequence model)
- Pseudomonas putida (strain GB-1): murG (B0KFS6; by sequence model)
- Pseudomonas putida (strain W619): murG (B1J3L2; by sequence model)
- Pseudomonas savastanoi pv. phaseolicola (strain 1448A / Race 6) (Pseudomonas syringae pv. phaseolicola (strain 1448A / Race 6)): murG (Q48EF8; by sequence model)
- Pseudomonas syringae pv. syringae (strain B728a): murG (Q4ZNZ0; by sequence model)
- Pseudomonas syringae pv. tomato (strain ATCC BAA-871 / DC3000): murG (Q87WY5; by sequence model)
- Pseudothermotoga lettingae (strain ATCC BAA-301 / DSM 14385 / NBRC 107922 / TMO) (Thermotoga lettingae): murG (A8F4X1; by sequence model)
- Psychrobacter arcticus (strain DSM 17307 / VKM B-2377 / 273-4): murG (Q4FQV9; by sequence model)
- Psychrobacter cryohalolentis (strain ATCC BAA-1226 / DSM 17306 / VKM B-2378 / K5): murG (Q1Q944; by sequence model)
- Psychromonas ingrahamii (strain DSM 17664 / CCUG 51855 / 37): murG (A1SU19; by sequence model)
- Ralstonia nicotianae (strain ATCC BAA-1114 / GMI1000) (Ralstonia solanacearum): murG (Q8XVI7; by sequence model)
- Rhizobium etli (strain ATCC 51251 / DSM 11541 / JCM 21823 / NBRC 15573 / CFN 42): murG (Q2K6C1; by sequence model)
- Rhizobium etli (strain CIAT 652): murG (B3PTW0; by sequence model)
- Rhizobium johnstonii (strain DSM 114642 / LMG 32736 / 3841) (Rhizobium leguminosarum bv. viciae): murG (Q1ME33; by sequence model)
- Rhizobium leguminosarum bv. trifolii (strain WSM2304): murG (B5ZWJ4; by sequence model)
- Rhizobium meliloti (strain 1021) (Ensifer meliloti) (Sinorhizobium meliloti): murG (Q92NL9; by sequence model)
- Rhizobium rhizogenes (strain K84 / ATCC BAA-868) (Agrobacterium radiobacter): murG (B9JH51; by sequence model)
- Rhodococcus erythropolis (strain PR4 / NBRC 100887): murG (C1A0X5; by sequence model)
- Rhodococcus jostii (strain RHA1): murG (Q0SHS1; by sequence model)
- Rhodococcus opacus (strain B4): murG (C1AU55; by sequence model)
- Rhodopseudomonas palustris (strain ATCC BAA-98 / CGA009): murG (Q6N411; by sequence model)
- Rhodopseudomonas palustris (strain BisA53): murG (Q07PT3; by sequence model)
- Rhodopseudomonas palustris (strain BisB18): murG (Q211T8; by sequence model)
- Rhodopseudomonas palustris (strain BisB5): murG (Q133X1; by sequence model)
- Rhodopseudomonas palustris (strain HaA2): murG (Q2IYK8; by sequence model)
- Rhodospirillum centenum (strain ATCC 51521 / SW): murG (B6IRG2; by sequence model)
- Rhodospirillum rubrum (strain ATCC 11170 / ATH 1.1.1 / DSM 467 / LMG 4362 / NCIMB 8255 / S1): murG (Q2RVU4; by sequence model)
- Rickettsia africae (strain ESF-5): murG (C3PND5; by sequence model)
- Rickettsia akari (strain Hartford): murG (A8GNC7; by sequence model)
- Rickettsia bellii (strain OSU 85-389): murG (A8GVJ7; by sequence model)
- Rickettsia bellii (strain RML369-C): murG (Q1RI55; by sequence model)
- Rickettsia canadensis (strain McKiel): murG (A8EZ14; by sequence model)
- Rickettsia conorii (strain ATCC VR-613 / Malish 7): murG (Q92I58; by sequence model)
- Rickettsia felis (strain ATCC VR-1525 / URRWXCal2) (Rickettsia azadi): murG (Q4ULT6; by sequence model)
- Rickettsia massiliae (strain Mtu5): murG (A8F1I4; by sequence model)
- Rickettsia peacockii (strain Rustic): murG (C4K2A6; by sequence model)
- Rickettsia prowazekii (strain Madrid E): murG (Q9ZDC0; by sequence model)
- Rickettsia rickettsii (strain Iowa): murG (B0BXF6; by sequence model)
- Rickettsia rickettsii (strain Sheila Smith): murG (A8GRZ6; by sequence model)
- Rickettsia typhi (strain ATCC VR-144 / Wilmington): murG (Q68WW7; by sequence model)
- Rippkaea orientalis (strain PCC 8801 / RF-1) (Cyanothece sp. (strain PCC 8801)): murG (B7K5Z6; by sequence model)
- Roseiflexus sp. (strain RS-1): murG (A5UZT7; by sequence model)
- Roseobacter denitrificans (strain ATCC 33942 / OCh 114) (Erythrobacter sp. (strain OCh 114)) (Roseobacter denitrificans): murG (Q163J0; by sequence model)
- Rubrobacter xylanophilus (strain DSM 9941 / JCM 11954 / NBRC 16129 / PRD-1): murG (Q1AVX3; by sequence model)
- Ruegeria pomeroyi (strain ATCC 700808 / DSM 15171 / DSS-3) (Silicibacter pomeroyi): murG (Q5LU63; by sequence model)
- Ruegeria sp. (strain TM1040) (Silicibacter sp.): murG (Q1GIV1; by sequence model)
- Ruminiclostridium cellulolyticum (strain ATCC 35319 / DSM 5812 / JCM 6584 / H10) (Clostridium cellulolyticum): murG (B8I6H3; by sequence model)
- Ruthia magnifica subsp. Calyptogena magnifica: murG (A1AWE8; by sequence model)
- Saccharophagus degradans (strain 2-40 / ATCC 43961 / DSM 17024): murG (Q21MG9; by sequence model)
- Saccharopolyspora erythraea (strain ATCC 11635 / DSM 40517 / JCM 4748 / NBRC 13426 / NCIMB 8594 / NRRL 2338): murG (A4FLW0; by sequence model)
- Salinibacter ruber (strain DSM 13855 / M31): murG (Q2S528; by sequence model)
- Salmonella agona (strain SL483): murG (B5F7W4; by sequence model)
- Salmonella arizonae (strain ATCC BAA-731 / CDC346-86 / RSK2980): murG (A9MQC2; by sequence model)
- Salmonella choleraesuis (strain SC-B67): murG (Q57TD0; by sequence model)
- Salmonella dublin (strain CT_02021853): murG (B5FI72; by sequence model)
- Salmonella enteritidis PT4 (strain P125109): murG (B5R2M4; by sequence model)
- Salmonella gallinarum (strain 287/91 / NCTC 13346): murG (B5RH64; by sequence model)
- Salmonella heidelberg (strain SL476): murG (B4TJ87; by sequence model)
- Salmonella newport (strain SL254): murG (B4SU50; by sequence model)
- Salmonella paratyphi A (strain AKU_12601): murG (B5BLC2; by sequence model)
- Salmonella paratyphi A (strain ATCC 9150 / SARB42): murG (Q5PDC8; by sequence model)
- Salmonella paratyphi B (strain ATCC BAA-1250 / SPB7): murG (A9MZL9; by sequence model)
- Salmonella schwarzengrund (strain CVM19633): murG (B4TXH8; by sequence model)
- Salmonella typhi: murG (Q8Z9G9; by sequence model)
- Salmonella typhimurium (strain LT2 / SGSC1412 / ATCC 700720): murG (Q8ZRU3; by sequence model)
- Serratia proteamaculans (strain 568): murG (A8G9S7; by sequence model)
- Shewanella amazonensis (strain ATCC BAA-1098 / SB2B): murG (A1S2F9; by sequence model)
- Shewanella baltica (strain OS155 / ATCC BAA-1091): murG (A3CZM1; by sequence model)
- Shewanella baltica (strain OS185): murG (A6WID1; by sequence model)
- Shewanella baltica (strain OS195): murG (A9KY29; by sequence model)
- Shewanella baltica (strain OS223): murG (B8E698; by sequence model)
- Shewanella denitrificans (strain OS217 / ATCC BAA-1090 / DSM 15013): murG (Q12SC6; by sequence model)
- Shewanella frigidimarina (strain NCIMB 400): murG (Q07WI5; by sequence model)
- Shewanella halifaxensis (strain HAW-EB4): murG (B0TQN7; by sequence model)
- Shewanella loihica (strain ATCC BAA-1088 / PV-4): murG (A3QIM1; by sequence model)
- Shewanella oneidensis (strain ATCC 700550 / JCM 31522 / CIP 106686 / LMG 19005 / NCIMB 14063 / MR-1): murG (Q8CX35; by sequence model)
- Shewanella pealeana (strain ATCC 700345 / ANG-SQ1): murG (A8H984; by sequence model)
- Shewanella piezotolerans (strain WP3 / JCM 13877): murG (B8CNL1; by sequence model)
- Shewanella putrefaciens (strain CN-32 / ATCC BAA-453): murG (A4Y2N6; by sequence model)
- Shewanella sediminis (strain HAW-EB3): murG (A8FQA0; by sequence model)
- Shewanella sp. (strain ANA-3): murG (A0L1P2; by sequence model)
- Shewanella sp. (strain MR-4): murG (Q0HE83; by sequence model)
- Shewanella sp. (strain MR-7): murG (Q0HZR6; by sequence model)
- Shewanella sp. (strain W3-18-1): murG (A1REZ6; by sequence model)
- Shewanella violacea (strain JCM 10179 / CIP 106290 / LMG 19151 / DSS12): murG (Q9F1N0; by sequence model)
- Shewanella woodyi (strain ATCC 51908 / MS32): murG (B1KKX7; by sequence model)
- Shigella boydii serotype 18 (strain CDC 3083-94 / BS512): murG (B2U295; by sequence model)
- Shigella boydii serotype 4 (strain Sb227): murG (Q326E5; by sequence model)
- Shigella dysenteriae serotype 1 (strain Sd197): murG (Q32K02; by sequence model)
- Shigella flexneri: murG (Q83MN4; by sequence model)
- Shigella flexneri serotype 5b (strain 8401): murG (Q0T8A7; by sequence model)
- Shigella sonnei (strain Ss046): murG (Q3Z5R9; by sequence model)
- Shouchella clausii (strain KSM-K16) (Alkalihalobacillus clausii): murG (Q5WAE4; by sequence model)
- Sinorhizobium fredii (strain NBRC 101917 / NGR234): murG (C3MEM9; by sequence model)
- Sinorhizobium medicae (strain WSM419) (Ensifer medicae): murG (A6UB85; by sequence model)
- Sodalis glossinidius (strain morsitans): murG (Q2NVV1; by sequence model)
- Solibacter usitatus (strain Ellin6076): murG (Q01Q48; by sequence model)
- Solidesulfovibrio magneticus (strain ATCC 700980 / DSM 13731 / RS-1) (Desulfovibrio magneticus): murG (C4XK69; by sequence model)
- Sorangium cellulosum (strain So ce56) (Polyangium cellulosum (strain So ce56)): murG (A9FI55; by sequence model)
- Sphingopyxis alaskensis (strain DSM 13593 / LMG 18877 / RB2256) (Sphingomonas alaskensis): murG (Q1GRX9; by sequence model)
- Streptomyces avermitilis (strain ATCC 31267 / DSM 46492 / JCM 5070 / NBRC 14893 / NCIMB 12804 / NRRL 8165 / MA-4680): murG (Q820F6; by sequence model)
- Streptomyces coelicolor (strain ATCC BAA-471 / A3(2) / M145): murG (Q9ZBA5; by sequence model)
- Streptomyces collinus: murG (Q9X4H4; by sequence model)
- Stutzerimonas stutzeri (strain A1501) (Pseudomonas stutzeri): murG (A4VIH8; by sequence model)
- Sulfurihydrogenibium sp. (strain YO3AOP1): murG (B2V7Y8; by sequence model)
- Sulfurimonas denitrificans (strain ATCC 33889 / DSM 1251) (Thiomicrospira denitrificans (strain ATCC 33889 / DSM 1251)): murG (Q30PK0; by sequence model)
- Sulfurovum sp. (strain NBC37-1): murG (A6Q722; by sequence model)
- Symbiobacterium thermophilum (strain DSM 24528 / JCM 14929 / IAM 14863 / T): murG (Q67Q48; by sequence model)
- Synechococcus elongatus (strain ATCC 33912 / PCC 7942 / FACHB-805) (Anacystis nidulans R2): murG (Q31KS7; by sequence model)
- Synechococcus sp. (strain ATCC 27144 / PCC 6301 / SAUG 1402/1) (Anacystis nidulans): murG (Q5N140; by sequence model)
- Synechococcus sp. (strain CC9311): murG (Q0I6M0; by sequence model)
- Synechococcus sp. (strain CC9605): murG (Q3AGT7; by sequence model)
- Synechococcus sp. (strain CC9902): murG (Q3AVX2; by sequence model)
- Synechococcus sp. (strain JA-2-3B'a(2-13)) (Cyanobacteria bacterium Yellowstone B-Prime): murG (Q2JJR4; by sequence model)
- Synechococcus sp. (strain JA-3-3Ab) (Cyanobacteria bacterium Yellowstone A-Prime): murG (Q2JW21; by sequence model)
- Synechococcus sp. (strain RCC307): murG (A5GW69; by sequence model)
- Synechococcus sp. (strain WH7803): murG (A5GPC2; by sequence model)
- Synechocystis sp. (strain ATCC 27184 / PCC 6803 / Kazusa): murG (P74657; by sequence model)
- Syntrophomonas wolfei subsp. wolfei (strain DSM 2245B / Goettingen): murG (Q0AYQ8; by sequence model)
- Syntrophotalea carbinolica (strain DSM 2380 / NBRC 103641 / GraBd1) (Pelobacter carbinolicus): murG (Q3A2G6; by sequence model)
- Syntrophus aciditrophicus (strain SB): murG (Q2LR48; by sequence model)
- Thermoanaerobacter pseudethanolicus (strain ATCC 33223 / 39E) (Clostridium thermohydrosulfuricum): murG (B0K8K7; by sequence model)
- Thermoanaerobacter sp. (strain X514): murG (B0K3H0; by sequence model)
- Thermobifida fusca (strain YX): murG (Q47QW9; by sequence model)
- Thermodesulfovibrio yellowstonii (strain ATCC 51303 / DSM 11347 / YP87): murG (B5YFT4; by sequence model)
- Thermosipho africanus (strain TCF52B): murG (B7IHN7; by sequence model)
- Thermosipho melanesiensis (strain DSM 12029 / CIP 104789 / BI429): murG (A6LLF1; by sequence model)
- Thermosynechococcus vestitus (strain NIES-2133 / IAM M-273 / BP-1): murG (Q8DHY4; by sequence model)
- Thermotoga maritima (strain ATCC 43589 / DSM 3109 / JCM 10099 / NBRC 100826 / MSB8): murG (Q9WY74; by sequence model)
- Thermotoga neapolitana (strain ATCC 49049 / DSM 4359 / NBRC 107923 / NS-E): murG (B9K6P7; by sequence model)
- Thermotoga petrophila (strain ATCC BAA-488 / DSM 13995 / JCM 10881 / RKU-1): murG (A5IKI9; by sequence model)
- Thermotoga sp. (strain RQ2): murG (B1L9S1; by sequence model)
- Thermus thermophilus (strain ATCC BAA-163 / DSM 7039 / HB27): murG (Q72JP9; by sequence model)
- Thiobacillus denitrificans (strain ATCC 25259 / T1): murG (Q3SMH3; by sequence model)
- Tolumonas auensis (strain DSM 9187 / NBRC 110442 / TA 4): murG (C4LA25; by sequence model)
- Treponema denticola (strain ATCC 35405 / DSM 14222 / CIP 103919 / JCM 8153 / KCTC 15104): murG (Q73L91; by sequence model)
- Treponema pallidum (strain DSM 117211 / Nichols): murG (O83535; by sequence model)
- Treponema pallidum subsp. pallidum (strain SS14): murG (B2S3B6; by sequence model)
- Trichlorobacter lovleyi (strain ATCC BAA-1151 / DSM 17278 / SZ) (Geobacter lovleyi): murG (B3E3Y2; by sequence model)
- Trichodesmium erythraeum (strain IMS101): murG (Q119X8; by sequence model)
- Trichormus variabilis (strain ATCC 29413 / PCC 7937) (Anabaena variabilis): murG (Q3M935; by sequence model)
- Tropheryma whipplei (strain TW08/27) (Whipple's bacillus): murG (Q83HK1; by sequence model)
- Tropheryma whipplei (strain Twist) (Whipple's bacillus): murG (Q820Y4; by sequence model)
- Verminephrobacter eiseniae (strain EF01-2): murG (A1WRL1; by sequence model)
- Vesicomyosocius okutanii subsp. Calyptogena okutanii (strain HA): murG (A5CWW1; by sequence model)
- Vibrio atlanticus (strain LGP32) (Vibrio splendidus (strain Mel32)): murG (B7VJ03; by sequence model)
- Vibrio campbellii (strain ATCC BAA-1116): murG (A7MXR6; by sequence model)
- Vibrio cholerae serotype O1 (strain ATCC 39315 / El Tor Inaba N16961): murG (Q9KPG7; by sequence model)
- Vibrio cholerae serotype O1 (strain ATCC 39541 / Classical Ogawa 395 / O395): murG (A5F5M9; by sequence model)
- Vibrio cholerae serotype O1 (strain M66-2): murG (C3LQU6; by sequence model)
- Vibrio parahaemolyticus serotype O3:K6 (strain RIMD 2210633): murG (Q87SG4; by sequence model)
- Vibrio vulnificus (strain CMCP6): murG (Q8DEL0; by sequence model)
- Vibrio vulnificus (strain YJ016): murG (Q7MNV1; by sequence model)
- Wigglesworthia glossinidia brevipalpis: murG (Q8D2Z6; by sequence model)
- Wolbachia pipientis subsp. Culex pipiens (strain wPip): murG (B3CM87; by sequence model)
- Wolbachia pipientis wMel: murG (Q73I55; by sequence model)
- Wolbachia sp. subsp. Brugia malayi (strain TRS): murG (Q5GS79; by sequence model)
- Wolbachia sp. subsp. Drosophila simulans (strain wRi): murG (C0R2W7; by sequence model)
- Wolinella succinogenes (strain ATCC 29543 / DSM 1740 / CCUG 13145 / JCM 31913 / LMG 7466 / NCTC 11488 / FDC 602W) (Vibrio succinogenes): murG (Q7MAD4; by sequence model)
- Xanthomonas campestris pv. campestris (strain 8004): murG (Q4UQX0; by sequence model)
- Xanthomonas campestris pv. campestris (strain ATCC 33913 / DSM 3586 / NCPPB 528 / LMG 568 / P 25): murG (Q8PCK0; by sequence model)
- Xanthomonas campestris pv. campestris (strain B100): murG (B0RVA5; by sequence model)
- Xanthomonas citri pv. citri (strain 306): murG (Q8PPA8; by sequence model)
- Xanthomonas euvesicatoria pv. vesicatoria (strain 85-10) (Xanthomonas campestris pv. vesicatoria): murG (Q3BXF2; by sequence model)
- Xanthomonas oryzae pv. oryzae (strain KACC10331 / KXO85): murG (Q5GW41; by sequence model)
- Xanthomonas oryzae pv. oryzae (strain MAFF 311018): murG (Q2NZB8; by sequence model)
- Xylella fastidiosa (strain 9a5c): murG (Q9PF81; by sequence model)
- Xylella fastidiosa (strain M12): murG (B0U4Z7; by sequence model)
- Xylella fastidiosa (strain M23): murG (B2I9B3; by sequence model)
- Xylella fastidiosa (strain Temecula1 / ATCC 700964): murG (Q87AF9; by sequence model)
- Yersinia enterocolitica serotype O:8 / biotype 1B (strain NCTC 13174 / 8081): murG (A1JJJ3; by sequence model)
- Yersinia pestis: murG (Q8ZIE9; by sequence model)
- Yersinia pestis (strain Pestoides F): murG (A4TQ83; by sequence model)
- Yersinia pestis bv. Antiqua (strain Angola): murG (A9R124; by sequence model)
- Yersinia pestis bv. Antiqua (strain Antiqua): murG (Q1C214; by sequence model)
- Yersinia pestis bv. Antiqua (strain Nepal516): murG (Q1CMM7; by sequence model)
- Yersinia pseudotuberculosis serotype I (strain IP32953): murG (Q66EK5; by sequence model)
- Yersinia pseudotuberculosis serotype IB (strain PB1/+): murG (B2K4E6; by sequence model)
- Yersinia pseudotuberculosis serotype O:1b (strain IP 31758): murG (A7FM66; by sequence model)
- Yersinia pseudotuberculosis serotype O:3 (strain YPIII): murG (B1JK81; by sequence model)
- Zymomonas mobilis subsp. mobilis (strain ATCC 31821 / ZM4 / CP4): murG (Q9RNM6; by sequence model)

Literature: PMID:12538870, PMID:10338150, PMID:1649817

Enzyme classification: EC 2.4.1.227, undecaprenyldiphospho-muramoylpentapeptide beta-N-acetylglucosaminyltransferase
Gene Ontology function: GO:0051991 UDP-N-acetyl-D-glucosamine:N-acetylmuramoyl-L-alanyl-D-glutamyl-meso-2,6-diaminopimelyl-D-alanyl-D-alanine-diphosphoundecaprenol 4-beta-N-acetylglucosaminlytransferase activity
Cross-references: EcoCyc NACGLCTRANS-RXN; MetaCyc NACGLCTRANS-RXN; KEGG R05032
Rhea entry RHEA:31227. (part 2 of 2)
